2-coumarate O-beta-glucosyltransferase
EC 2.4.1.114
Class: Transferases > Glycosyltransferases > Hexosyltransferases
Systematic name: UDP-glucose:trans-2-hydroxycinnamate O-beta-D-glucosyltransferase
Also called: uridine diphosphoglucose-o-coumarate glucosyltransferase; UDPG:o-coumaric acid O-glucosyltransferase

Reaction
  UDP-glucose + trans-2-hydroxycinnamate = UDP + trans-beta-D-glucosyl-2-hydroxycinnamate

Reactions in KEGG
  UDP-glucose + trans-2-Hydroxycinnamate <=> UDP + trans-beta-D-Glucosyl-2-hydroxycinnamate (R03710)

Substrates
  UDP-glucose; trans-2-hydroxycinnamate

Products
  UDP; trans-beta-D-glucosyl-2-hydroxycinnamate

Pathways
  Biosynthesis of various plant secondary metabolites (map00999)
  Biosynthesis of secondary metabolites (map01110)

Comment
  Coumarinate (cis-2-hydroxycinnamate) does not act as acceptor.

History
  EC 2.4.1.114 created 1984

References
  Kleinhofs A et al. trans-o-Hydroxylcinnamic acid glucosylation in cell-free extracts of Melilotus alba. Phytochemistry 6:1313-1318 (1967)
  Poulton JE et al. Intracellular Localization of Two Enzymes Involved in Coumarin Biosynthesis in Melilotus alba. Plant Physiol 65:171-175 (1980) PMID:16661155
